Organism: Arabidopsis thaliana
Source: AraCyc PMN 17

Steps:
1. UDP-α-D-xylose <=> UDP-β-L-arabinopyranose (EC 5.1.3.5)
   enzyme: UDP-arabinose 4-epimerase, encoded by AT5G44480, AT4G20460, AT3G28530, AT2G34850
   enzyme: Bifunctional UDP-glucose 4-epimerase and UDP-xylose 4-epimerase 3, encoded by UGE3 (AT1G63180.1)
   enzyme: UDP-D-xylose 4-epimerase, encoded by MUR4 (AT1G30620); evidence: PMID 15134748, 10517829, 12566589. Note: Arabidopsis thaliana plants defective in expression of the MUR4 gene display a 50% reduction in the monosaccharide L-arabinose in most organs and affects arabinose-containing pectic cell wall polysaccharides and arabinogalactan proteins [PMID 10517829]. The defect was shown to affect the de novo synthesis of activated UDP-L-arabinose from UDP-D-xylose. The protein purified from yeast Pichia pastoris extracts displays UDP-D-xylose 4-epimerase activity [PMID 12566589]. Interestingly, little difference in UDP-D-Xyl 4-epimerase activity could be detected between microsomal protein fractions of mutant mur4 and those of wild-type Arabidopsis [PMID 10517829]. This result was attributed to genetic redundancy [PMID 10517829].

Genes (10): DUR, UGE3, AT4G20460, AT3G28530, MUR4, MEE25, UGE2, RHD1, UGE1, UGE5

The pathway described above is: UDP-β-L-arabinose biosynthesis I (from UDP-α-D-xylose)

Identifier: PWY-63
Pathway class: UDP-sugar Biosynthesis
Part of: UDP-sugars interconversion
Linked pathways: UDP-α-D-xylose -> UDP-α-D-xylose biosynthesis
References: PMID 10517829, 15134748, 12566589, 192218, 5483919, 192219, 13821949, 20847005

Summary:
Supporting evidence for this pathway in Arabidopsis thaliana col: This pathway is on the list of Common Viridiplantae Pathways (CVP) generated for the COMET project, which includes pathways that are thought to be present in all or most Viridiplantae species including algae. All UPP pathways are automatically imported into databases regardless of Pathologic predictions. Summary from MetaCyc: General Background L-Arabinose, the 4-epimer of D-xylose, is a monosaccharide found primarily in plants. It is mainly present in cell wall polymers such as pectic (rhamnogalacturonan I, rhamnogalacturonan II) and hemicellulosic (xylan, xyloglucan) components, as well as in the glycosyl-moieties of proteins such as arabinogalactan proteins and extensions [PMID 10517829, 10640355]. Although little is known of the incorporation of arabinose into these polymers or the contribution of the arabinosyl-substituents to the functions of the wall polymers, it has been demonstrated that arabinose-containing polymers are derived from UDP-L-arabinose, the activated sugar used by arabinosyltransferases. This Pathway in Plants: The formation of UDP-L-arabinose occurs via two routes: a) the de novo synthesis route (this pathway) involves the epimerisation of UDP-D-xylose by a UDP-D-xylose 4-epimerase, and b) a salvage pathway leading to the formation of UDP-L-arabinose from free arabinose (UDP-β-L-arabinose biosynthesis II (from β-L-arabinose)). Key Notes on the Enzymes: Few UDP-D-xylose 4-epimerases have been described in the literature although this enzymatic activity has been described for several plants [PMID 192218, 192219, 13821949, 5483919]. One has been purified from wheat germ extract. When the enzymatic activity of this enzyme was tested, the reversible conversion of UDP-L-arabinose (UDP-L-Ara) to UDP-D-xylose (UDP-D-Xyl) was achieved with an equilibrium constant of 1.25 [PMID 5483919]. More recently, the Arabidopsis thaliana MUR4 mutant was described which was shown to be affected in its ability to epimerize UDP-D-Xyl to UDP-L-Ara [PMID 10517829, 12566589]. Although the MUR4 protein was expressed in transgenic yeast cells and shown to possess UDP-D-xylose 4-epimerase activity, the corresponding enzyme has not yet been fully purified. Important Note: In cell wall the majority of arabinose is in a furanose, not pyranose, configuration. This Pathway in Bacteria: There is also evidence for this pathway in plant-associated bacteria belonging to the family Rhizobiaceae. Rhizobia are soil bacteria that fix nitrogen in the root nodules of some leguminous plants. In Sinorhizobium meliloti an operon was identified that contains genes uxe and uxs1 encoding UDP-xylose 4-epimerase and UDP-xylose synthase 1, respectively. Data from real-time 1H-NMR spectroscopy demonstrated the conversion of UDP-α-D-glucuronate to UDP-α-D-xylose, and UDP-α-D-xylose to UDP-β-L-arabinopyranose. These UDP-sugars are then used for the biosynthesis of xylose-containing and arabinose-containing cell surface glycans. Their pathways and the roles that they play in nodulation are only beginning to be elucidated [PMID 20847005]. Two orthologs of each gene encoding active enzymes were also identified in other rhizobial species including Rhizobium leguminosarum (loci R10559 and R10078 for uxe, R10560 and R10077 for uxs). These observations were cited in [PMID 20847005] as unpublished data.
